Curated chemical-gene interactions, Comparative Toxicogenomics Database
Organism: Pimephales promelas

The compound affects the activity of protein:
- ACOX1 (PMID 15352480)

The compound results in decreased expression of mRNA:
- GCLC (PMID 27750016)

Compound: perfluorooctanoic acid (MeSH C023036)
